ANO9
Organism: Homo sapiens
Identifier: A1A5B4
Protein name: Anoctamin-9

Regulation collected from pathway and interaction resources:
- Binding partners, no direction known: DLG1 [HINT, Lit-BM-17; PMID 21525870, 24550280]

Intercellular roles and location: cell surface, intracellular, plasma membrane, plasma membrane transmembrane, transmembrane, transporter